PPP1R15B (protein phosphatase 1, regulatory (inhibitor) subunit 15B)
Signalling relations curated in SPIKE. Organism: Homo sapiens.

Interacts with: PPP1CA (Y2H) [PMID 15231748]